Organism: Thermobifida fusca (strain YX)

Sub-pathway: L-isoleucine from 2-oxobutanoate
Step 2 of 4: Ketol-acid reductoisomerase (NADP(+)), gene ilvC (Tfu_0613), UniProt Q47SB6, EC 1.1.1.86
  (2R)-2,3-dihydroxy-3-methylbutanoate + NADP(+) = (2S)-2-acetolactate + NADPH + H(+) [RHEA:22068]
  (2R,3R)-2,3-dihydroxy-3-methylpentanoate + NADP(+) = (S)-2-ethyl-2-hydroxy-3-oxobutanoate + NADPH + H(+) [RHEA:13493]
  Cofactors: Mg(2+)
  Evidence for the pathway: by sequence model
Step 3 of 4: Dihydroxy-acid dehydratase, gene ilvD (Tfu_2209), UniProt Q47MS7, EC 4.2.1.9
  (2R)-2,3-dihydroxy-3-methylbutanoate => 3-methyl-2-oxobutanoate + H2O [RHEA:24809]
  (2R,3R)-2,3-dihydroxy-3-methylpentanoate => (S)-3-methyl-2-oxopentanoate + H2O [RHEA:27694]
  Cofactors: [2Fe-2S] cluster, Mg(2+)
  Evidence for the pathway: by sequence model

Pathway: L-isoleucine biosynthesis (amino-acid biosynthesis) in Thermobifida fusca (strain YX).
